Regulon: sinR regulon
Organism: Bacillus subtilis 168
Source: SubtiWiki
transcriptional regulator (Xre family)
Regulator gene: master regulator of biofilm formation
Function: control of biofilm formation
Locus: BSU_24610
References: PMID 18763711, 19193632, 17005971, 19779461, 19820159, 20418391, 20525796, 20572937, 21803996, 21843271, 22329926, 21856853, 21815947, 25035996, 16430695

Repressed targets (49):
Operon spoIIGA-sigE-sigG
  - spoIIGA (BSU_15310), Pro-SigE protease
  - sigE (BSU_15320), RNA polymerase sporulation mother cell-specific (early) sigma factor SigE
  - sigG (BSU_15330), RNA polymerase sporulation forespore-specific (late) sigma factor SigG
Operon degS-degU
  - degS (BSU_35500), two-component sensor kinase
  - degU (BSU_35490), two-component response regulator
Operon tapA-sipW-tasA
  - tapA (BSU_24640), primer for TasA oligomerization: description
  - sipW (BSU_24630), signal peptidase I
  - tasA (BSU_24620), major component of biofilm matrix
- yvgN (BSU_33400), glyoxal reductase
Operon kinB-kapB
  - kinB (BSU_31450), two-component sensor kinase
  - kapB (BSU_31460), activator of KinB in the initiation of sporulation
Operon lytA-lytB-lytC
  - lytA (BSU_35640), secretion of major autolysin LytC
  - lytB (BSU_35630), modifier protein of major autolysin LytC
  - lytC (BSU_35620), N-acetylmuramoyl-L-alanine amidase
- rok (BSU_14240), chromosomal loop anchor
Operon lutA-lutB-lutC
  - lutA (BSU_34050), lactate oxidase
  - lutB (BSU_34040), lactate oxidase
  - lutC (BSU_34030), unknown
- aprE (BSU_10300), extracellular alkaline serine protease (subtilisin E)
- spoVG (BSU_00490), negative effector of asymetric septation
- rlmQ (BSU_38360), 23S rRNA methyltransferase
Operon sinI-sinR
  - sinI (BSU_24600), antagonist of SinR
  - sinR (BSU_24610), transcriptional regulator (Xre family)
Operon spoIIAA-spoIIAB-sigF
  - spoIIAA (BSU_23470), anti-anti-SigF
  - spoIIAB (BSU_23460), anti-sigma factor, protein serine kinase
  - sigF (BSU_23450), RNA polymerase forespore-specific (early) sigma factor SigF
- epr (BSU_38400), minor extracellular serine protease
Operon slrR-pnbA
  - slrR (BSU_34380), transcriptional regulator (Xre family), SlrA antagonist
  - pnbA (BSU_34390), para-nitrobenzyl esterase
Operon rapG-phrG
  - rapG (BSU_40300), response regulator aspartate phosphatase
  - phrG (BSU_40310), phosphatase (RapG) regulator
Operon mstX-yugO
  - mstX (BSU_31321), MISTIC
  - yugO (BSU_31322), potassium channel protein
- lytF (BSU_09370), gamma-D-glutamate-meso-diaminopimelate muropeptidase (minor autolysin)
Operon epsA-epsB-epsC-epsD-epsE-epsF-epsG-epsH-epsI-epsJ-epsK-epsL-epsM-epsN-epsO
  - epsA (BSU_34370), unknown: anti-activation; description
  - epsB (BSU_34360), protein tyrosine kinase: anti-activation
  - epsC (BSU_34350), UDP-N-acetylglucosamine 4,6-dehydratase: anti-activation
  - epsD (BSU_34340), UDP-GlcNAc-dependent N-acetyl glucosamine transferase: anti-activation
  - epsE (BSU_34330), glycosyltransferase, inhibitor of motility: anti-activation
  - epsF (BSU_34320), unknown: anti-activation
  - epsG (BSU_34310), unknown: anti-activation
  - epsH (BSU_34300), undecaprenyl (UnDP) priming UDP-N-acetyl-glucosamine transferase: anti-activation
  - epsI (BSU_34290), glycosyltransferase: anti-activation
  - epsJ (BSU_34280), UDP-N-acetyl-glucosamine transferase: anti-activation
  - epsK (BSU_34265), poly-N-acetylglucosamine exporter: anti-activation
  - epsL (BSU_34250), phosphoglycosyl transferase: anti-activation
  - epsM (BSU_34240), UDP-2,4,6-trideoxy-2-acetamido-4-amino glucose acetyltransferase: anti-activation
  - epsN (BSU_34230), UDP-2,6-dideoxy 2-acetamido 4-keto glucose aminotransferase: anti-activation
  - epsO (BSU_34220), unknown: anti-activation

Targets with no stated sign (33):
Operon flgB-flgC-fliE-fliF-fliG-fliH-fliI-fliJ-ylxF-fliK-flgD-flgE-swrD-fliL-fliM-fliY-cheY-fliO-fliP-fliQ-fliR-flhB-flhA-flhF-flhG-cheB-cheA-cheW-cheC-cheD-sigD-swrB
  - flgB (BSU_16180), flagellar basal-body rod protein: transcription elongation
  - flgC (BSU_16190), flagellar basal-body rod protein: transcription elongation
  - fliE (BSU_16200), flagellar hook-basal body protein: transcription elongation
  - fliF (BSU_16210), flagellar basal-body M-ring protein: transcription elongation
  - fliG (BSU_16220), flagellar C ring protein: transcription elongation
  - fliH (BSU_16230), flagellar assembly protein: transcription elongation
  - fliI (BSU_16240), flagellar-specific ATPase: transcription elongation
  - fliJ (BSU_16250), flagellar protein required for formation of basal body: transcription elongation
  - ylxF (BSU_16260), unknown: transcription elongation
  - fliK (BSU_16270), flagellar hook-length control: transcription elongation
  - flgD (BSU_16280), flagellar hook cap: transcription elongation
  - flgE (BSU_16290), flagellar hook protein: transcription elongation
  - swrD (BSU_16299), swarming protein: transcription elongation
  - fliL (BSU_16300), flagellar protein required for flagellar formation, membrane protein: transcription elongation
  - fliM (BSU_16310), flagellar C ring protein: transcription elongation
  - fliY (BSU_16320), flagellar C ring protein: transcription elongation
  - cheY (BSU_16330), two-component response regulator: transcription elongation
  - fliO (BSU_16340), part of the type III CORE export apparatus: transcription elongation
  - fliP (BSU_16350), part of the type III CORE export apparatus: transcription elongation
  - fliQ (BSU_16360), part of the type III CORE export apparatus: transcription elongation
  - fliR (BSU_16370), part of the type III CORE export apparatus: transcription elongation
  - flhB (BSU_16380), part of the type III CORE export apparatus: transcription elongation
  - flhA (BSU_16390), part of the type III CORE export apparatus: transcription elongation
  - flhF (BSU_16400), signal recognition particle-like GTPase: transcription elongation
  - flhG (BSU_16410), GTPase activating protein: transcription elongation
  - cheB (BSU_16420), MCP-glutamate methylesterase / two-component response regulator-like: transcription elongation
  - cheA (BSU_16430), two-component sensor kinase: transcription elongation
  - cheW (BSU_16440), CheA modulator: transcription elongation
  - cheC (BSU_16450), CheY-P phosphatase: transcription elongation
  - cheD (BSU_16460), protein deaminase, CheC activity modulator: transcription elongation
  - sigD (BSU_16470), RNA polymerase sigma factor SigD: transcription elongation
  - swrB (BSU_16480), unknown: transcription elongation
Operon tapA-remA-epsA
  - remA (BSU_15670), regulator of the extracellular matrix genes: description
